Organism: Mus musculus
Source: PhosphoSitePlus disease-associated sites

Proteins with decreased modification (1):
- Trp53 (transformation related protein 53): S18-p decreased; PMID 20145032

Disease: non-Hodgkin's lymphoma
